Targeting C–C Chemokine Receptor 5: Key to Opening the Neurorehabilitation Window After Ischemic Stroke
Targeting C–C Chemokine Receptor 5: Key to Opening the Neurorehabilitation Window After Ischemic Stroke. Yi-Qi Feng, et al. Front Cell Neurosci. 2022;16:876342. PMC9095921, F1

CCR5 receptor signaling pathways. When the amino terminus of CCR5 binds to its ligand, its following signaling pathway is mainly controlled by Gαq, Gαi, and βγ subunits. The Gαipathway results in the release of intracellular Ca2+ and decreased learning and memory function, as well as worsened recovery from neuronal damage by reduced cAMP and pCREB. Activation of Gαq results in cell migration and cytokine expression in immune response. And the βγ subunits leads to cell survival, adhesion and motility through multiple following signaling pathways such as AKT/PKB and Rho GTPase. AC, adenylyl cyclase; AD, Alzheimer’s disease; AKT/PKB, protein kinase B; cAMP, cyclic adenosine monophosphate; CCR5, C–C chemokine receptor 5; CREB, cAMP-response-element binding protein; DAG, diacylglycerol; HAND, HIV-related neurocognitive disorders; IP3, inositol 1,4,5-trisphosphate; JNK, C-Jun N-terminal kinases; MS, multiple sclerosis; pCREB, phosphorylated cAMP-response-element binding protein; PKB/Akt, protein kinase B; PKC, protein kinase C; PLC, phospholipase C.

Automatic matches of the figure's words to Homo sapiens gene names (unchecked): HLA-DRB1, GIP, RHO, CCL3
Automatic matches of the figure's words to Mus musculus gene names (unchecked): Ad, ac, Gip, Rho, Ccl3, Ccl4, Ccl5
